R-loop Mediated DNA Damage and Impaired DNA Repair in Spinal Muscular Atrophy
R-loop Mediated DNA Damage and Impaired DNA Repair in Spinal Muscular Atrophy. Juliana Cuartas, et al. Front Cell Neurosci. 2022;16:826608. PMC9243258, F3

Schematic representation of biochemical signaling mechanisms involved in mediating pathogenic effects of R-loop-mediated DNA damage in neurodegeneration associated with neurological disorders. SMA and various disorders (blue ellipse) are associated with increased R-loops (green ellipse) and DNA damage. R-loop accumulation, UV irradiation, and presence of reactive oxygen species (ROS) are among other causes of DNA damage. ALS4 (yellow ellipse) represents a special example of neuromuscular disorder caused by decrease in levels of R-loops, which is in contrast to SMA caused by increase in R-loop levels compared to controls. DNA damage response is mediated by activation of the JNK, ATM, and P53-mediated signaling pathways. ATM mediates phosphorylation of H2AX (γH2AX) and BRCA1 leading to activation of DNA damage and repair response. Both ATM and JNK phosphorylate P53, which may independently or synergistically contribute to P53-mediated cell death in response to DNA damage. Activation of the JNK pathway contributing to neurodegeneration has been reported in SMA, various forms of ALS, AD, and PD.
